Reaction catalysed:
- cholesterol + NADPH + O2 + H(+) = 7-dehydrocholesterol + NADP(+) + 2 H2O
- cholesterol + NADH + O2 + H(+) = 7-dehydrocholesterol + NAD(+) + 2 H2O
Rhea reactions: cholesterol + NADPH + O2 + H(+) = 7-dehydrocholesterol + NADP(+) + 2 H2O (RHEA:45024); cholesterol + NADH + O2 + H(+) = 7-dehydrocholesterol + NAD(+) + 2 H2O (RHEA:51644)
Cofactors recorded on its proteins: [2Fe-2S] cluster (8)
Pathways recorded on its proteins:
- Steroid hormone biosynthesis; dafachronic acid biosynthesis (8)

Swiss-Prot proteins (8 in 7 organisms):
- Bombyx mori (Silk moth): nvd-Bm (Q1JUZ2)
- Caenorhabditis elegans: daf-36 (Q17938)
- Ciona intestinalis (Transparent sea squirt) (Ascidia intestinalis): nvd-Ci-1 (F7J186), nvd-Ci-2 (F7J187)
- Danio rerio (Zebrafish) (Brachydanio rerio): nvd (Q6DHJ3)
- Drosophila melanogaster (Fruit fly): nvd (Q1JUZ1)
- Hemicentrotus pulcherrimus (Sea urchin) (Strongylocentrotus pulcherrimus): nvd-Hp (F7J188)
- Xenopus laevis (African clawed frog): nvd (F7J184)

This is EC 1.14.19.21, cholesterol 7-desaturase.
Class: Oxidoreductases (EC 1.-.-.-) > Acting on paired donors, with incorporation or reduction of molecular oxygen. The oxygen incorporated need not be derived from O2 (EC 1.14.-.-) > With oxidation of a pair of donors resulting in the reduction of molecular oxygen to two molecules of water (EC 1.14.19.-)
Comments:
- The enzyme, characterized from several organisms including the worm Caenorhabditis elegans, the fly Drosophila melanogaster, and the ciliate Tetrahymena thermophila, is a Rieske oxygenase.
- In insects it participates in the the biosythesis of ecdysteroid hormones.
- The electrons are transferred from NAD(P)H via an electron transfer chain likely to include ferredoxin reductase and ferredoxin.
- The enzyme differs from regular desaturases, such as EC 1.14.19.20, which are cytochrome b5-dependent and contain the three His-boxes that are typical to most desaturases.
